EC 3.4.22.B24: calpain 4 (BRENDA)
Reaction: broad endopeptidase specificity
Class: Hydrolases > Acting on peptide bonds (peptidases) > Cysteine endopeptidases
Synonyms: calcium-activated neutral proteinase, calpain 4, calpain regulatory subunit, calpain small subunit, calpain small subunit 1, CANP, Capn4, Css-1, More

Protein:
- Homo sapiens, Rattus norvegicus, Sus scrofa, Mus musculus [Rosenberger 2005, Carragher 2006, Tan 2006, Bai 2009, Zhang 2010, Wernimont 2010, Menon 2011, Kashiwagi 2010, Peng 2016]
- Capns1 (O88456); Mus musculus [Boeckmann 2003, Strausberg R.L.; Feingold E.A.; Grouse L.H.; Derge J.G.; et al. 2002, Arthur 2000]
- CAPNS1 (P04574); Sus scrofa [Boeckmann 2003, Lin 1997]
- CAPNS1 (P04632); Homo sapiens [Boeckmann 2003, Strobl S.; Fernandez-Catalan C.; Braun M.; Huber R.; Masumoto H.; Nakagawa K.; Irie A.; Sorimachi H.; Bourenkow G.; Bartunik H.; Suzuki K.; Bode W. 2000, Strausberg R.L.; Feingold E.A.; Grouse L.H.; Derge J.G.; et al. 2002, Ohno 1986, Miyake S.; Emori Y.; Suzuki K. 1986]
- CAPNS1 (P13135); Bos taurus [Boeckmann 2003, McClelland P.; Lash J.A.; Hathaway D.R. 1989]
- Capns1 (Q64537); Rattus norvegicus [Boeckmann 2003, Sorimachi 1996, Graham-Siegenthaler 1994, Blanchard 1997]

Natural substrates and products:
- limited proteolysis of substrates involved in cytoskeletal remodelling and signal transduction; Bos taurus, Mus musculus, Sus scrofa, Homo sapiens, Rattus norvegicus [Boeckmann 2003]
- the 28000 Da regulatory subunit encoded by the capn4 gene is required to maintain the stability and activity of mu-calpain and m-calpain. Genetic disruption of capn4 in the mouse eliminats both ubiquitous calpain activities; Mus musculus [Tan 2006]
- cyclin D + H2O -> ?; Mus musculus [Kashiwagi 2010]
- p21Cip1 + H2O -> ?; Mus musculus [Kashiwagi 2010]
- p27Kip1 + H2O -> ?; Mus musculus [Kashiwagi 2010]

Substrates and products:
- casein + H2O -> ?; Mus musculus [Wernimont 2010]
- peptide + H2O -> hydrolyzed peptide; Bos taurus, Mus musculus, Sus scrofa, Homo sapiens, Rattus norvegicus [Boeckmann 2003]

Metals and ions:
- Ca2+ (crystal structure of calcium bound domain VI of calpain at 1.9 A resolution); Sus scrofa [Lin 1997]
- Ca2+ (the enzyme contains 4 EF-hand calcium-binding domains); Bos taurus, Mus musculus, Sus scrofa, Homo sapiens, Rattus norvegicus [Boeckmann 2003]
- Ca2+ activates; Homo sapiens [Miyake S.; Emori Y.; Suzuki K. 1986]

Inhibitors (-):
- calpain inhibitor IV (0.1 mg/ml, irreversible, attacks the active site of m-calpain nucleophilically, the association between calpain 4 and alpha-p21-activated kinase interacting exchange factor (alpha-PIX) is not impaired); Homo sapiens [Rosenberger 2005]
- calpeptin (0.075 mg/ml, reversible, reacts with the active site of both my-calpain and m-calpain, the association between calpain 4 and alpha-p21-activated kinase interacting exchange factor (alpha-PIX) is not impaired); Homo sapiens [Rosenberger 2005]
- PD 151746 (0.1 mg/ml, reversible, binds predominantly to the Ca2+-binding site of my-calpain, the association between calpain 4 and alpha-p21-activated kinase interacting exchange factor (alpha-PIX) is not impaired); Homo sapiens [Rosenberger 2005]

Function:
- malfunction (deletion of calpain 4 leads to reduced chondrocyte proliferation and differentiation in embryonic growth plates. Deletion of calpain 4 in cells of the chondrocyte lineage correlated with impaired cell cycle progression at the G1/S transition, reduced cyclin D gene transcription); Mus musculus [Kashiwagi 2010]
- physiological function (Capn4 as a regulatory subunit is essential for micro- and m-calpain activity, the upregulation of Capn4 mediated by HBx contributes to migration of hepatoma cells); Homo sapiens [Zhang 2010]
- physiological function (calpain 4 is a small regulatory calpain subunit required for expression and activity of ubiquitously expressed calpains 1 and 2 in CD4+ T cells. Calpain 4 is not required for T cell development and apoptosis. Calpain 4 is not necessary for LFA-1-mediated adhesion, conjugation or migration in CD4+ T cells); Mus musculus [Wernimont 2010]
- physiological function (calpain 4 is essential for proper chondrocyte functions in embryonic growth plates); Mus musculus [Kashiwagi 2010]
- physiological function (calpain 4 is essential for the secretion and tyrosine phosphorylation of galectin-3); Mus musculus [Menon 2011]

Expression:
- up-regulated (HBx is able to upregulate the expression of Capn4 in human hepatoma HepG2 (or H7402) cells); Homo sapiens [Zhang 2010]

Localisation:
- around the nucleus, colocalizes with alpha-p21-activated kinase interacting exchange factor (alpha-PIX); Homo sapiens [Rosenberger 2005]
- cytoplasm (translocates to the plasma membrane upon Ca2+ binding); Bos taurus, Mus musculus, Sus scrofa, Homo sapiens, Rattus norvegicus [Boeckmann 2003]

Source tissue:
- aorta thoracica smooth muscle; Bos taurus [McClelland P.; Lash J.A.; Hathaway D.R. 1989]
- ATDC-5 cell; Mus musculus [Kashiwagi 2010]
- chondrocyte; Mus musculus [Kashiwagi 2010]
- Hep-G2 cell; Homo sapiens [Zhang 2010]
- MEF cell; Mus musculus [Menon 2011]
- pancreas; Homo sapiens [Strausberg R.L.; Feingold E.A.; Grouse L.H.; Derge J.G.; et al. 2002]
- skin; Homo sapiens [Strausberg R.L.; Feingold E.A.; Grouse L.H.; Derge J.G.; et al. 2002]
- T-lymphocyte (CD4+); Mus musculus [Wernimont 2010]
- testis; Homo sapiens [Rosenberger 2005]
- uterus; Homo sapiens [Strausberg R.L.; Feingold E.A.; Grouse L.H.; Derge J.G.; et al. 2002]

Subunits:
- calpain 4 is the common small regulatory subunit of EC 3.4.22.52; Mus musculus [Arthur 2000]
- dimer (heterodimer of a large and a small subunit); Bos taurus, Mus musculus, Sus scrofa, Homo sapiens, Rattus norvegicus [Boeckmann 2003]

Molecular weight:
- 28000 Da (Capn4 is the common small regulatory subunit of EC 3.4.22.52 and EC 3.4.22.53); Mus musculus [Arthur 2000]

Crystal structure:
- crystal structure of calcium-bound domain VI of calpain at 1.9-A resolution; Sus scrofa [Lin 1997]

Application:
- medicine (Capn4 significantly correlates with invasive phenotype of hepatocellular carcinoma (HCC). Univariate and multivariate analyses indicates that Capn4 is an independent prognostic factor for recurrence and survival of HCC patients); Homo sapiens [Bai 2009]
- medicine (calpain-4 expression in tumor samples of 174 gastric cancer patients. Calpain-4 is generally increased in gastric cancer cell lines and primary tumor tissues. High expression of calpain-4 is positively associated with vessel invasion, lymph node metastasis, and advanced tumor node metastasis stage. Calpain-4 is an independent prognostic factor for poor prognosis); Homo sapiens [Peng 2016]

Names used:
- calpain 4; Homo sapiens, Mus musculus [Rosenberger 2005, Wernimont 2010]
- calpain small subunit; Mus musculus [Menon 2011, Kashiwagi 2010]
- calpain small subunit 1 (both of micro- and m-calpains are heterodimers, consisting of a distinct large 80000 Da catalytic subunit and a common small 28000 Da regulatory subunit termed Capn4); Homo sapiens [Zhang 2010]
- Capn4; Mus musculus, Homo sapiens [Tan 2006, Bai 2009, Zhang 2010, Kashiwagi 2010]
- Css-1; Mus musculus [Menon 2011]

References:
[Boeckmann 2003] Boeckmann, B.; Bairoch, A.; Apweiler, R.; Blatter, M.C.; Estreicher, A.; Gasteiger, E.; Martin M.J.; Michoud, K.; O'Donovan, C.; Phan, I.; Pilbout, S.; Schneider, M. The SWISS-PROT protein knowledgebase and its supplement TrEMBL (2003), Nucleic Acids Res., 31, 365-370.
[Sorimachi 1996] Sorimachi, H.; Amano, S.; Ishiura, S.; Suzuki, K. Primary sequences of rat mu-calpain large and small subunits are, respectively, moderately and highly similar to those of human (1996), Biochim. Biophys. Acta, 1309, 37-41.
[Strobl S.; Fernandez-Catalan C.; Braun M.; Huber R.; Masumoto H.; Nakagawa K.; Irie A.; Sorimachi H.; Bourenkow G.; Bartunik H.; Suzuki K.; Bode W. 2000] Strobl S.; Fernandez-Catalan C.; Braun M.; Huber R.; Masumoto H.; Nakagawa K.; Irie A.; Sorimachi H.; Bourenkow G.; Bartunik H.; Suzuki K.; Bode W. The crystal structure of calcium-free human m-calpain suggests an electrostatic switch mechanism for activation by calcium (2000), Proc. Natl. Acad. Sci. USA, 97, 588-592.
[Strausberg R.L.; Feingold E.A.; Grouse L.H.; Derge J.G.; et al. 2002] Strausberg R.L.; Feingold E.A.; Grouse L.H.; Derge J.G.; et al. Generation and initial analysis of more than 15,000 full-length human and mouse cDNA sequences (2002), Proc. Natl. Acad. Sci. USA, 99, 16899-16903.
[McClelland P.; Lash J.A.; Hathaway D.R. 1989] McClelland P.; Lash J.A.; Hathaway D.R. Identification of major autolytic cleavage sites in the regulatory subunit of vascular calpain II. A comparison of partial amino-terminal sequences to deduced sequence from complementary DNA (1989), J. Biol. Chem., 264, 17428-17431.
[Arthur 2000] Arthur, J.S.C.; Elce, J.S.; Hegadorn, C.; Williams, K.; Greer, P.A. Disruption of the murine calpain small subunit gene, Capn4: calpain is essential for embryonic development but not for cell growth and division (2000), Mol. Cell. Biol., 20, 4474-4481.
[Lin 1997] Lin, G.D.; Chattopadhyay, D.; Maki, M.; Wang, K.K.; Carson, M.; Jin, L.; Yuen, P.W.; Takano, E.; Hatanaka, M.; Delucas, L.J.; Narayana, S.V. Crystal structure of calcium bound domain VI of calpain at 1.9-A resolution and its role in enzyme assembly, regulation, and inhibitor binding (1997), Nat. Struct. Biol., 4, 539-547.
[Ohno 1986] Ohno, S.; Emori, Y.; Suzuki, K. Nucleotide sequence of a cDNA coding for the small subunit of human calcium-dependent protease (1986), Nucleic Acids Res., 14, 5559-5559.
[Miyake S.; Emori Y.; Suzuki K. 1986] Miyake S.; Emori Y.; Suzuki K. Gene organization of the small subunit of human calcium-activated neutral protease (1986), Nucleic Acids Res., 14, 8805-8817.
[Graham-Siegenthaler 1994] Graham-Siegenthaler, K.; Gauthier, S.; Davies, P.L.; Elce, J.S. Active recombinant rat calpain II. Bacterially produced large and small subvunits associate both in vivo and in vitro (1994), J. Biol. Chem., 269, 30457-30460.
[Blanchard 1997] Blanchard, H.; Grochulski, P.; Li, Y.; Arthur, J.S.C.; Davies, P.L.; Elce, J.S.; Cygler, M. Structure of a calapin ca2+-binding domain revewals a novel EF-hand and Ca(2+)-induced conformation changes (1997), Nat. Struct. Biol., 4, 532-538.
[Rosenberger 2005] Rosenberger, G.; Gal, A.; Kutsche, K. AlphaPIX associates with calpain 4, the small subunit of calpain, and has a dual role in integrin-mediated cell spreading (2005), J. Biol. Chem., 280, 6879-6889.
[Carragher 2006] Carragher, N.O. Calpain inhibition: a therapeutic strategy targeting multiple disease states (2006), Curr. Pharm. Des., 12, 615-638.
[Tan 2006] Tan, Y.; Dourdin, N.; Wu, C.; de Veyra, T.; Elce, J.S.; Greer, P.A. Conditional disruption of ubiquitous calpains in the mouse (2006), Genesis, 44, 297-303.
[Bai 2009] Bai, D.S.; Dai, Z.; Zhou, J.; Liu, Y.K.; Qiu, S.J.; Tan, C.J.; Shi, Y.H.; Huang, C.; Wang, Z.; He, Y.F.; Fan, J. Capn4 overexpression underlies tumor invasion and metastasis after liver transplantation for hepatocellular carcinoma (2009), Hepatology, 49, 460-470.
[Zhang 2010] Zhang, F.; Wang, Q.; Ye, L.; Feng, Y.; Zhang, X. Hepatitis B virus X protein upregulates expression of calpain small subunit 1 via nuclear factor-kappaB/p65 in hepatoma cells (2010), J. Med. Virol., 82, 920-928.
[Wernimont 2010] Wernimont, S.A.; Simonson, W.T.; Greer, P.A.; Seroogy, C.M.; Huttenlocher, A. Calpain 4 is not necessary for LFA-1-mediated function in CD4+ T cells (2010), PLoS ONE, 5, e10513.
[Menon 2011] Menon, S.; Kang, C.M.; Beningo, K.A. Galectin-3 secretion and tyrosine phosphorylation is dependent on the calpain small subunit, Calpain 4 (2011), Biochem. Biophys. Res. Commun., 410, 91-96.
[Kashiwagi 2010] Kashiwagi, A.; Schipani, E.; Fein, M.; Greer, P.; Shimada, M. Targeted deletion of Capn4 in cells of the chondrocyte lineage impairs chondrocyte proliferation and differentiation (2010), Mol. Cell. Biol., 30, 2799-2810.
[Peng 2016] Peng, P.; Min, L.; Song, S.; Zhao, J.; Li, L.; Yang, C.; Shao, M.; Zhang, M.; Wu, H.; Zhang, J.; Li, C.; Wang, X.; Wang, H.; Qin, J.; Ruan, Y.; Gu, J. Elevated expression of calpain-4 predicts poor prognosis in patients with gastric cancer after gastrectomy (2016), Int. J. Mol. Sci., 17, 1612 .